Pathway figure: F ig . 1.“Find-me” signals and their respective receptors for apoptotic and necrotic cells
Paper: MACROPHAGE EFFEROCYTOSIS IN CARDIAC PATHOPHYSIOLOGY AND REPAIR. Li Yutian, et al. Shock. ;55(2):177-188. PMC8875399, F1
Text mining of the figure suggests these Homo sapiens genes: PANX1, ABCA1, CX3CL1, CX3CR1, MFGE8, CXCL1, NR4A1, THBS1, S1PR5, S1PR1, S1PR3, S1PR4, S1PR2, FPR1
Text mining of the figure suggests these Mus musculus genes: Panx1, Abca1, Cx3cl1, Cx3cr1, Mfge8, Cxcl1, Ie, Nr4a1, Thbs1, S1pr5, S1pr3, S1pr4, S1pr2, Fpr1

Caption: As cells undergo apoptosis, various “find-me” signals [i.e., nucleotides (ATP/UTP), chemokine (CX3CL1), and lipids (LPC and S1P)] are secreted or exposed on the outer leaflet of plasma membrane. Pannexin 1 (PANX1) is important membrane channel responsible for ATP/UTP export, whereas LPC is released by activated ABCA1. Upon binding to receptors, these find-me signals stimulate chemotaxis of macrophages to injured site. Meanwhile, they could promote resolution of inflammation by suppressing gene expression of proinflammatory factors (i.e., CXCL1 and CXCL2), and upregulating anti-inflammatory genes (i.e., IL-10 and VEGF) as well as pro-resolving mediators (i.e., Nr4a1, Thbs1). The efferocytic macrophage-mediated resolution of inflammation is primarily through the inhibition of NF-κB pathway and the activation of PPARγ signaling cascade. Importantly, interaction of CX3CL1 to its receptor also promotes MFGE8, a key bridging molecule of “eat-me” signal. On the other hand, necrotic cells elicit unique “find-me” signaling. For example, formylated peptides are released from damaged mitochondria and interact with FRP1 on macrophages to increase chemotaxis. LTB4 is secreted through MVBs-exosomes that can act in conjunction with formylated peptides. H2O2 is shown to activate Src family of kinase Lyn, leading to enhanced monocyte/macrophage recruitment. In addition, H2O2 can regulate other “find-me” molecules such as formylated peptide, LTB4, and IL-8. Complement proteins can be deposited to target cells or released into extracellular area to interact with neighboring cells. FPR1 indicates formylated peptide receptor 1; LPC, lysophosphatidylcholine; LTB4, leukotriene B4; MVBs, multivesicular bodies; S1P, sphingosine-1-phosphate.
